Gluconeogenesis in Burkholderia pseudomallei (strain K96243)

Class: Carbohydrate biosynthesis

Member: Fructose-1,6-bisphosphatase class 1, gene fbp (BPSL2547), UniProt Q63RX4, EC 3.1.3.11
  beta-D-fructose 1,6-bisphosphate + H2O = beta-D-fructose 6-phosphate + phosphate [RHEA:11064]
  Cofactors: Mg(2+)
  Location: Cytoplasm
  Evidence for the pathway: by sequence model
Member: Phosphoenolpyruvate carboxykinase [GTP], gene pckG (BPSL1324), UniProt Q63VB7, EC 4.1.1.32
  oxaloacetate + GTP = phosphoenolpyruvate + GDP + CO2 [RHEA:10388]
  Cofactors: Mn(2+)
  Location: Cytoplasm
  Function: Catalyzes the conversion of oxaloacetate (OAA) to phosphoenolpyruvate (PEP), the rate-limiting step in the metabolic pathway that produces glucose from lactate and other precursors derived from the citric acid cycle.
  Evidence for the pathway: by sequence model
Member: Glucose-6-phosphate isomerase, gene pgi (BPSL1413), UniProt Q63V31, EC 5.3.1.9
  alpha-D-glucose 6-phosphate = beta-D-fructose 6-phosphate [RHEA:11816]
  Location: Cytoplasm
  Function: Catalyzes the reversible isomerization of glucose-6-phosphate to fructose-6-phosphate.
  Evidence for the pathway: by sequence model
